IRAG1 (Homo sapiens): relations recorded in Comparative Toxicogenomics Database
Pathway Commons computed the links between genes from records about chemicals. Many just mean that two genes share a chemical or a treatment in the cited papers.

IRAG1 is affected by 17beta-estradiol [PMID 22574217]; 2,2',5,5'-tetrachlorobiphenyl [PMID 36804509]; 4,4'-sulfonyldiphenol [PMID 31601247]; Arsenic [PMID 25304211]; CGP 52608 [PMID 28238834]; Dasatinib [PMID 20579391]; O-methyleugenol [PMID 32234424]; S-(1,2-dichlorovinyl)-L-cysteine [PMID 35811015]; aflatoxin B1 [PMID 27153756]; benzo[a]pyrene [PMID 27901495]; bisphenol A [PMID 27685785, 31601247, 33296240, 34947998]; bisphenol F [PMID 31601247]; calcitriol [PMID 26485663]; dexamethasone [PMID 25047013]; fulvestrant [PMID 31601247]; lipopolysaccharide [PMID 35811015]; methotrexate [PMID 17400583]; nickel atom [PMID 25583101]; paracetamol [PMID 26690555]; propanal [PMID 26079696]; sodium dodecyl sulfate [PMID 31734321]; thimerosal [PMID 27188386].
IRAG1 is in a complex with RORA.